MNXR202749: reaction in the MetaNetX namespace

Reaction: 2-Dehydro-D-glucose (MNXM1104378) + L-alanine (MNXM1105732) = (2S)-2-[(E)-{[(2R,3S,4R,5R)-2,3,4,5-tetrahydroxyoxan-2-yl]methylidene}amino]propanoate (MNXM1409462) + H(+) (MNXM1) + H2O (WATER)
Mass and charge balanced.
Compounds:
- 2-Dehydro-D-glucose (MNXM1104378; keggC:C02779), C6H10O6, charge 0, SMILES O=C1[C@H](O)O[C@H](CO)[C@@H](O)[C@@H]1O
- L-alanine (MNXM1105732; chebi:57972), C3H7NO2, charge 0, SMILES C[C@H]([NH3+])C(=O)[O-]
- (2S)-2-[(E)-{[(2R,3S,4R,5R)-2,3,4,5-tetrahydroxyoxan-2-yl]methylidene}amino]propanoate (MNXM1409462; chebi:228148), C9H14NO7, charge -1, SMILES C[C@H](/N=C/[C@@]1(O)OC[C@@H](O)[C@@H](O)[C@@H]1O)C(=O)[O-]
- H(+) (MNXM1; mnx:PROTON), H, charge 1, SMILES [H+]
- H2O (WATER; mnx:WATER), H2O, charge 0, SMILES [H]O[H]

The same reaction in each source database:
- Rhea 77827: (2S)-2-[(E)-{[(2R,3S,4R,5R)-2,3,4,5-tetrahydroxyoxan-2-yl]methylidene}amino]propanoate + H2O + H(+) = 2-dehydro-D-glucose + L-alanine
